BUD27 (SGD:S000001871)
GO-CAM causal activity model. Organism: Saccharomyces cerevisiae S288C.

Annotated activities:
- BUD27 acts in formation of translation preinitiation complex [genetic interaction: PMID 19387492]
- BUD27 acts in RNA polymerase III assembly [mutant phenotype: PMID 23459708]
- BUD27 acts in RNA polymerase I assembly [mutant phenotype: PMID 23459708]
- BUD27 acts in RNA polymerase II core complex assembly [mutant phenotype: PMID 23459708]
Other statements:
- BUD27 (located in cytoplasm) [high throughput direct assay: PMID 14562095]